5-Hydroxyconiferaldehyde (cpd08984) in ModelSEED biochemistry

formula C10H10O4, charge 0, mass 194.0; SMILES COc1cc(/C=C/C=O)cc(O)c1O; InChIKey IEHPLRVWOHZKCS-NSCUHMNNSA-N

Synonyms: 5-hydroxy-coniferaldehyde

KEGG C12204; MetaCyc 5-HYDROXY-CONIFERALDEHYDE

Formed in:
- NADPH + H+ + 5-Hydroxyferuloyl-CoA <=> NADP + CoA + 5-Hydroxyconiferaldehyde (rxn04423, EC 1.2.1.44)
- NADPH + O2 + H+ + Ferulaldehyde => H2O + NADP + 5-Hydroxyconiferaldehyde (rxn04426, EC 1.14.13.-)
- NADPH + O2 + Ferulaldehyde => NADP + 5-Hydroxyconiferaldehyde (rxn30777)
- O2 + Ferulaldehyde + Reduced flavin <=> H2O + H+ + 5-Hydroxyconiferaldehyde + Flavin (rxn45793)
Consumed in:
- NADPH + H+ + 5-Hydroxyconiferaldehyde <=> NADP + 5-Hydroxyconiferyl alcohol (rxn04424, EC 1.1.1.195)
- S-Adenosyl-L-methionine + 5-Hydroxyconiferaldehyde <=> S-Adenosyl-homocysteine + H+ + Sinapaldehyde (rxn04430, EC 2.1.1.68)